Target: H2BW2
Organism: Homo sapiens
Identifier: P0C1H6
Protein name: Histone H2B type F-M

Regulation collected from pathway and interaction resources:
1. KAT8+MSL1+MSL2+MSL3 complex inhibits H2BW2 [SIGNOR; PMID 21726816]
2. SLBP (Histone RNA hairpin-binding protein) activates H2BW2 [SIGNOR; PMID 19155325]
3. Monoubiquitination at Lys35 by MSL3 [SIGNOR; PMID 21726816]; MSL1 [SIGNOR; PMID 21726816]; MSL2 [SIGNOR; PMID 21726816]; KAT8 [SIGNOR; PMID 21726816]

Intercellular roles and location: intracellular